Reaction: chaetoglobosin J + Reduced flavin + O2 = chaetoglobosin A + Flavin + H2O
Not balanced or not checked.
Compounds:
- chaetoglobosin J (MNXM103680; chebi:68735), C32H36N2O4, charge 0, SMILES CC1=C[C@@H]2/C=C/C[C@H](C)/C=C(\C)[C@@H](O)C(=O)/C=C/C(=O)[C@]23C(=O)N[C@@H](CC2=CNC4=CC=CC=C24)[C@@H]3[C@@H]1C
- Reduced flavin (MNXM728242; seedM:cpd21035), C12H11N4O2*, charge 0, SMILES [*]N1C2=CC(C)=C(C)C=C2NC2C(=O)NC(=O)N=C21
- O2 (MNXM735438; chebi:15379), O2, charge 0, SMILES O=O
- chaetoglobosin A (MNXM1363654; chebi:68798), C32H36N2O5, charge 0, SMILES C/C1=C\[C@@H](C)C/C=C/[C@H]2[C@@H]3O[C@]3(C)[C@@H](C)[C@H]3[C@H](CC4=CNC5=CC=CC=C45)NC(=O)[C@]32C(=O)/C=C/C(=O)[C@@H]1O
- Flavin (MNXM729101; seedM:cpd11630), C12H9N4O2*, charge 0, SMILES [*]N1C2=CC(C)=C(C)C=C2N=C2C(=O)NC(=O)N=C21
- H2O (WATER; mnx:WATER), H2O, charge 0, SMILES [H]O[H]

The same reaction in each source database:
- ModelSEED: O2 + Reduced flavin + chaetoglobosin J = H2O + H+ + Flavin + chaetoglobosin A

Names: chaetoglobosin J monooxygenase

Source identifiers: ModelSEED rxn47083
MetaNetX MNXR187257
